Chd4: innate immunity interactions
Curated in InnateDB. Organism: Mus musculus.

- Eed physically associates with Chd4 (physical association). coimmunoprecipitation, stem cell, embryo, PMID 24457600